EC 2.1.1.228: tRNA (guanine37-N1)-methyltransferase (BRENDA) (part 1 of 7)
Reaction: S-adenosyl-L-methionine + guanine37 in tRNA = S-adenosyl-L-homocysteine + N1-methylguanine37 in tRNA
Class: Transferases > Transferring one-carbon groups > Methyltransferases
Synonyms: MJ0883, Ta0997, transfer RNA (m1G37) methyltransferase, Trm1, TRM5, Trm5p, TrmD, tRNA (guanosine-1) methyltransferase, tRNA (m1G37) methyltransferase, tRNA m1G37 methyltransferase, tRNA methyltransferase 5, tRNA methyltransferase D, tRNA(m1G37) methyltransferase, tRNA(m1G37) MTase, tRNA(m1G37)methyltransferase, tRNA-(N1G37) methyltransferase
MetaCyc pathways: 7-(3-amino-3-carboxypropyl)-wyosine biosynthesis; methylwyosine biosynthesis; tRNA methylation (yeast)

Protein:
- Streptococcus pneumoniae, Aquifex aeolicus, Haemophilus influenzae, Escherichia coli, Methanocaldococcus jannaschii, Thermoplasma acidophilum, Thermoplasma acidophilum HO-62, Mycobacteroides abscessus, Mycobacterium tuberculosis, Pseudomonas aeruginosa, Staphylococcus aureus [O'Dwyer 2004, Takeda 2006, Kim 2002, Christian 2007, Christian 2010a, Lahoud 2011, Sakaguchi 2012, Kawamura 2014, Whitehouse 2019, Zhong 2019b]
- gene TRMT5; Homo sapiens [Powell 2015]
- gene trmD; Escherichia coli, Haemophilus influenzae, Haemophilus influenzae DSM 11121, Thermotoga maritima [Sakaguchi 2014, Ito 2015]
- A0A0D0GZF5; Haemophilus influenzae [Hori 2017, Hou 2017, Christian 2016]
- At3g56120 (Q93YU6); Arabidopsis thaliana [Jin 2019]
- taw22 (Q74NE4); Nanoarchaeum equitans [Urbonavicius 2016]
- taw22 (Q9V2G1); Pyrococcus abyssi, Pyrococcus abyssi Orsay [Goto-Ito 2017, Urbonavicius 2016, Wang 2017, Wang 2016]
- Tb08.26E13.440;Tb927.8.5720 (Q57X10); Trametes pubescens 927 / 4 GUTat10.1 / TREU927, Trypanosoma brucei brucei [Paris 2013]
- TRM5 (P38793); Saccharomyces cerevisiae, Saccharomyces cerevisiae ATCC 204508 [Lee 2007, Hou 2019]
- trm5b (Q58293); Methanocaldococcus jannaschii, Methanocaldococcus jannaschii DSM 2661 [Christian 2004, Goto-Ito 2008, Christian 2006, Christian 2007, Christian 2010b, Wang 2017]
- trm5b (Q58293) (i.e. Methanococcus jannaschii); Methanocaldococcus jannaschii, Methanocaldococcus jannaschii ATCC 43067, Methanocaldococcus jannaschii DSM 2661, Methanocaldococcus jannaschii JAL-1, Methanocaldococcus jannaschii JCM 10045, Methanocaldococcus jannaschii NBRC 100440 [Goto-Ito 2017, Zhou 2018, Hou 2015]
- trm5b (Q9V0Q0); Pyrococcus abyssi [Wu 2017]
- trmD (O67463); Aquifex aeolicus [Toyooka 2008, Liu 2003, Hori 2017, Hou 2017]
- trmD (P0A873); Escherichia coli [Brule 2004, Elkins 2003, Goto-Ito 2017, Hori 2017, Hou 2017, Hou 2019, Hou 2015]
- trmD (P0A873) (gene trmD); Escherichia coli [Masuda 2013]
- trmD (P36245); Salmonella enterica subsp. enterica serovar Typhimurium, Salmonella enterica subsp. enterica serovar Typhimurium ATCC 700720, Salmonella enterica subsp. enterica serovar Typhimurium SGSC1412 [Hou 2017, Hou 2019]
- trmD (P43912); Haemophilus influenzae, Haemophilus influenzae ATCC 51907, Haemophilus influenzae DSM 11121, Haemophilus influenzae KW20, Haemophilus influenzae RD [Ahn 2003, Goto-Ito 2017, Hou 2015]
- trmD (Q02RL6); Pseudomonas aeruginosa, Pseudomonas aeruginosa UCBPP-PA14 [Zhong 2019a, Li 2019a, Li 2019b, Jaroensuk 2019]
- TRMT5 (Q32P41); Homo sapiens [Brule 2004, Hou 2015]
- TRMT5 (Q32P41) (from the KIAA 1393 plasmid; gene TRM5); Homo sapiens [Christian 2013]

Reaction and mechanism:
- S-adenosyl-L-methionine + guanine37 in tRNA = S-adenosyl-L-homocysteine + N1-methylguanine37 in tRNA (a highly conserved aspartate residue, D275 in Homo sapiens Trm5, in the flexible loop preceding the proposed general base E288 may be involved in the induced-fit movement of the catalytic process); Homo sapiens [Christian 2013]
- S-adenosyl-L-methionine + guanine37 in tRNA = S-adenosyl-L-homocysteine + N1-methylguanine37 in tRNA (catalytic mechanism in which the role of Mg2+ is to help to increase the nucleophilicity of N1 of G37 and stabilize the negative developing charge on O6 during attack on the methyl sulfonium of S-adenosyl-L-methionine. Substrate binding to EcTrmD is in rapid equilibrium to form the enzyme-tRNA-S-adenosyl-L-methionine complex, a proton abstraction step is rate limiting in methyl transfer); Escherichia coli [Sakaguchi 2014]
- S-adenosyl-L-methionine + guanine37 in tRNA = S-adenosyl-L-homocysteine + N1-methylguanine37 in tRNA (mechanism by which TrmD binds the substrate tRNA in an S-adenosyl-L-methionine-dependent manner: The trefoil-knot center, which is structurally conserved among SPOUTMTases, accommodates the adenosine moiety of S-adenosyl-L-methionine by loosening/retightening of the knot. The TrmD-specific regions surrounding the trefoil knot recognize the methionine moiety of S-adenosyl-L-methionine, and thereby establish the entire TrmD structure for global interactions with tRNA and sequential and specific accommodations of G37 and G36, resulting in the synthesis of m1G37-tRNA); Haemophilus influenzae, Thermotoga maritima [Ito 2015]
- S-adenosyl-L-methionine + guanine37 in tRNA = S-adenosyl-L-homocysteine + N1-methylguanine37 in tRNA (mechanism of N-methylation by the tRNA m1G37 methyltransferase Trm5 involving proton abstraction during docking of G37 in the active site by a general base , E185); Methanocaldococcus jannaschii [Christian 2010b]
- S-adenosyl-L-methionine + guanine37 in tRNA = S-adenosyl-L-homocysteine + N1-methylguanine37 in tRNA (substrate recognition and reaction mechanisms, overview); Escherichia coli, Methanocaldococcus jannaschii [Sakaguchi 2012]

Natural substrates and products:
- Trm5 catalyzes methyl transfer to synthesize the m1G37 base at the 3' position adjacent to the tRNA anticodon; Methanocaldococcus jannaschii [Christian 2010a]
- TrmD catalyzes methyl transfer to synthesize the m1G37 base at the 3' position adjacent to the tRNA anticodon; Escherichia coli [Christian 2010a]
- TrmD is a bacterial enzyme with a trefoil-knot in the active site, involving three crossings of the protein backbone through a loop. TrmD catalyzes methyl transfer from AdoMet to the N1 of G37 on the 3' side of the tRNA anticodon; Haemophilus influenzae [Christian 2016]
- TrmD synthesizes the methylated m1G37 on bacterial tRNAs that contain both G37 and a preceding G36, the 3'-nucleotide of the anticodon; Aquifex aeolicus, Escherichia coli, Salmonella enterica subsp. enterica serovar Typhimurium, Haemophilus influenzae, Salmonella enterica subsp. enterica serovar Typhimurium SGSC1412, Salmonella enterica subsp. enterica serovar Typhimurium ATCC 700720 [Hou 2017]
- bifunctional Trm5a from Pyrococcus abyssi (PaTrm5a) catalyses not only the methylation of N1, but also the further methylation of C7 on 4 demethylwyosine at position 37 to produce isowyosine (EC 2.1.1.228 and EC 2.1.1.282, respectively); Pyrococcus abyssi [Wang 2017, Wang 2016]
- S-adenosyl-L-methionine + 4-demethylwyosine -> S-adenosyl-L-homocysteine + isowyosine; Pyrococcus abyssi, Nanoarchaeum equitans, Pyrococcus abyssi Orsay [Urbonavicius 2016]
- S-adenosyl-L-methionine + 7-[(3S)-(3-amino-3-carboxypropyl)]-4-demethylwyosine37 in tRNAPhe -> S-adenosyl-L-homocysteine + 7-[(3S)-(3-amino-3-carboxypropyl)]wyosine37 in tRNAPhe; Pyrococcus abyssi, Nanoarchaeum equitans [Urbonavicius 2016]
- S-adenosyl-L-methionine + 7-aminocarboxypropyl-demethylwyosine -> S-adenosyl-L-homocysteine + wyosine; Pyrococcus abyssi, Nanoarchaeum equitans, Pyrococcus abyssi Orsay [Urbonavicius 2016]
- S-adenosyl-L-methionine + guanine37 in tRNA -> S-adenosyl-L-homocysteine + N1-methylguanine37 in tRNA; Escherichia coli, Homo sapiens, Streptococcus pneumoniae, Aquifex aeolicus, Methanocaldococcus jannaschii, Pseudomonas aeruginosa, Pseudomonas aeruginosa UCBPP-PA14, Haemophilus influenzae, Pyrococcus abyssi, Pyrococcus abyssi Orsay, Methanocaldococcus jannaschii NBRC 100440, Haemophilus influenzae RD, Methanocaldococcus jannaschii DSM 2661, Methanocaldococcus jannaschii ATCC 43067, Methanocaldococcus jannaschii JAL-1, Haemophilus influenzae DSM 11121, Haemophilus influenzae KW20, Haemophilus influenzae ATCC 51907, Methanocaldococcus jannaschii JCM 10045, Salmonella enterica subsp. enterica serovar Typhimurium, Salmonella enterica subsp. enterica serovar Typhimurium SGSC1412, Salmonella enterica subsp. enterica serovar Typhimurium ATCC 700720, Saccharomyces cerevisiae, Saccharomyces cerevisiae ATCC 204508, Mycobacteroides abscessus, Staphylococcus aureus, Mycobacterium tuberculosis, Arabidopsis thaliana, Nanoarchaeum equitans [Brule 2004, O'Dwyer 2004, Takeda 2006, Christian 2007, Christian 2010a, Christian 2010b, Lahoud 2011, Sakaguchi 2012, Powell 2015, Sakaguchi 2014, Masuda 2013, Christian 2013, Zhong 2019a, Li 2019a, Li 2019b, Goto-Ito 2017, Hori 2017, Hou 2017, Hou 2019, Zhou 2018, Whitehouse 2019, Zhong 2019b, Hou 2015, Christian 2016, Jin 2019]
- S-adenosyl-L-methionine + guanine37 in tRNA -> S-adenosyl-L-homocysteine + N1-methylguanine37 in tRNA; further papers [Urbonavicius 2016, Jaroensuk 2019]
- S-adenosyl-L-methionine + guanine37 in tRNA -> S-adenosyl-L-homocysteine + N1-methylguanine37 in tRNA (Trm5p is responsible for m1G37 methylation of mitochondrial and cytoplasmic tRNAs); Saccharomyces cerevisiae [Lee 2007]
- S-adenosyl-L-methionine + guanine37 in tRNA -> S-adenosyl-L-homocysteine + N1-methylguanine37 in tRNA (TrmD catalyzes the N1-methylguanosine (m1G) modification at position 37 in tRNAs with the 36GG37 sequence, using S-adenosyl-L-methionine as the methyl donor); Haemophilus influenzae, Thermotoga maritima, Haemophilus influenzae DSM 11121 [Ito 2015]
- S-adenosyl-L-methionine + guanine37 in tRNAAsp(GUC) -> S-adenosyl-L-homocysteine + N1-methylguanine37 in tRNAAsp(GUC) (enzyme AtTrm5a can methylate Saccharomyces cerevisiae tRNAAsp(GUC) in vivo and in vitro); Arabidopsis thaliana [Jin 2019]
- S-adenosyl-L-methionine + guanine37 in tRNAIleUaU -> S-adenosyl-L-homocysteine + N1-methylguanine37 in tRNAIleUaU (TbTRM5 is responsible for m1G37 formation in several tRNAs, cytosolic tRNAIle UAU is essentially fully modified at G37); Trypanosoma brucei brucei, Trametes pubescens 927 / 4 GUTat10.1 / TREU927 [Paris 2013]
- S-adenosyl-L-methionine + guanine37 in tRNAPhe -> S-adenosyl-L-homocysteine + N1-methylguanine37 in tRNAPhe; Pyrococcus abyssi, Methanocaldococcus jannaschii, Methanocaldococcus jannaschii DSM 2661 [Wu 2017, Wang 2017, Wang 2016]
- S-adenosyl-L-methionine + guanine37 in tRNAPro(UGG) -> S-adenosyl-L-homocysteine + N1-methylguanine37 in tRNAPro(UGG); Escherichia coli [Hou 2019]
- S-adenosyl-L-methionine + wyosine37 in tRNAPhe -> S-adenosyl-L-homocysteine + N1-methylwyosine37 in tRNAPhe; Pyrococcus abyssi, Pyrococcus abyssi Orsay [Goto-Ito 2017]

Substrates and products:
- Nanoarchaeum equitans NEQ228 protein displays a dual tRNAPhe:m1G/imG2 methyltransferase activity. Two different types of substrates are used: (1) bulk tRNA, isolated from Salmonella enterica trmDELTA27 mutant containing the unmodified G37 nucleotide leading tothe formation of pm1G, and (2) tRNA, which is isolated from the Saccharomes cerevisiae DELTAtyw2 mutant that contains the imG-14 wyosine derivative leading to formation of pimG2pA dinucleotide and to a lesser extent to pm1G, likely resulting from the small amounts of G37-containing tRNAPhe present in the bulk tRNA isolates from the Scetyw2 mutant; Nanoarchaeum equitans [Urbonavicius 2016]
- Pyrococcus abyssi PAB2272 protein displays a dual tRNAPhe:m1G/imG2 methyltransferase activity. Two different types of substrates are used: (1) bulk tRNA, isolated from Salmonella enterica trmDELTA27 mutant containing the unmodified G37 nucleotide leading to the formation of pm1G, and (2) tRNA, which is isolated from the Saccharomes cerevisiae DELTAtyw2 mutant that contains the imG-14 wyosine derivative leading to formation of pimG2pA dinucleotide and to a lesser extent to pm1G, likely resulting from the small amounts of G37-containing tRNAPhe present in the bulk tRNA isolates from the Scetyw2 mutant; Pyrococcus abyssi, Pyrococcus abyssi Orsay [Urbonavicius 2016]
- TrmD can methylate a truncated tRNA, in which T- and D-arms have been deleted, the anticodon-arm region is mainly protected; Escherichia coli, Haemophilus influenzae [Hori 2017]
- TrmD can methylate a truncated tRNA, in which T- and D-arms have been deleted, the anticodon-arm region is mainly protected. The tRNA recognition mechanism of Aquifex aeolicus TrmD shows that a micro-helix RNA corresponding to the anticodon-arm is the minimal substrate for this enzyme; Aquifex aeolicus [Hori 2017]
- TrmD luminescence assay development; Pseudomonas aeruginosa, Pseudomonas aeruginosa UCBPP-PA14 [Zhong 2019a]
- TrmD recognizes the G36pG37 motif preferentially and does not methylate inosine. The TrmD enzyme is tolerant of alterations in tRNA-protein tertiary interactions as long as the core tRNA structure and the G36pG37 are present; Escherichia coli [Brule 2004]
- guanosine37-methylation by TRM5 occurs regardless of the nature of the nucleotide at position 36. TRM5 also methylates inosine at position 37. The TRM5 enzyme is sensitive to subtle changes in the tRNA-protein tertiary interaction leading to loss of activity. The enzyme does not methylate adenosine37, cytosine37 or uridine37 in tRNA. The TRM5 enzyme is sensitive to subtle changes in the tRNA-protein tertiary interaction leading to loss of activity; Homo sapiens [Brule 2004]
- no activity of Trm5b with 7-[(3S)-(3-amino-3-carboxypropyl)]-4-demethylwyosine37 in tRNAPhe (cf. EC 2.1.1.282); Pyrococcus abyssi [Wu 2017]
- no activity with guanine37 in yeast tRNAAsp(GUC) possessing a C36G37 sequence, guanine37 in Haloferax volcanii tRNAGlu(UUC) possessing a C36G37 sequence, guanine37 in yeast tRNAPhe A36U mutant(GAU) possessing a U36G37 sequence, guanine37 in Escherichia coli tRNASer(UGA) possessing a A36G37 sequence; Aquifex aeolicus [Takeda 2006]
- proposed model for the TrmD enzymatic cycle which consists of the AdoMet-binding, tRNA-binding, and methyl transfer stages, overview. Anticodon-branch recognition and detection of position 37, interaction analysis of TrmD with G36 and G37; Haemophilus influenzae, Escherichia coli, Haemophilus influenzae RD, Haemophilus influenzae DSM 11121, Haemophilus influenzae KW20, Haemophilus influenzae ATCC 51907 [Goto-Ito 2017]
- radioactive assay method development and evaluation using labeled S-adenosyl-L-methionine and unlabeled tRNA, detailed overview. The slow step of the Trm5 reaction is after methyl transfer and is associated with release of the m1G37-tRNA product; Methanocaldococcus jannaschii, Homo sapiens, Methanocaldococcus jannaschii NBRC 100440, Methanocaldococcus jannaschii DSM 2661, Methanocaldococcus jannaschii ATCC 43067, Methanocaldococcus jannaschii JAL-1, Methanocaldococcus jannaschii JCM 10045 [Hou 2015]
- radioactive assay method development and evaluation using labeled S-adenosyl-L-methionine and unlabeled tRNA, detailed overview. The slow step of the TrmD reaction is the chemistry of methyl transfer; Haemophilus influenzae, Escherichia coli, Haemophilus influenzae RD, Haemophilus influenzae DSM 11121, Haemophilus influenzae KW20, Haemophilus influenzae ATCC 51907 [Hou 2015]
- recognition of N1 of G37 in tRNA is essential for translational fidelity in all biological domains, Trm5 shows a less rigid requirement of guanosine functional groups. Replacment of functional groups of G37 by guanosine analogues, i.e. deoxyG, 6-thioG, inosine, and 2-aminopurine, in MjtRNACys, to design the optimal substrate for Trm5; Methanocaldococcus jannaschii [Sakaguchi 2012]
- recognition of N1 of G37 in tRNA is essential for translational fidelity in all biological domains, TrmD shows a more rigid requirement of guanosine functional groups. Replacment of functional groups of G37 by guanosine analogues, i.e. deoxyG, 6-thioG, inosine, and 2-aminopurine, in EctRNALeu, to design the optimal substrate for TrmD. All but deoxyG of these analogs probed the Watson-Crick basepairing interface of G37; Escherichia coli [Sakaguchi 2012]
- structural basis for substrate recognition, the D1 domain of the enzyme undergoes large conformational changes upon the binding of tRNA, the enzyme recognizes the overall shape of tRNA, overview. Enzyme-substrate interactions in the catalytic domain, D1 domain ofMjTrm5b transitions, overview; Methanocaldococcus jannaschii, Methanocaldococcus jannaschii DSM 2661 [Wang 2017]
- structural basis for substrate recognition, the D1 domain of the enzyme undergoes large conformational changes upon the binding of tRNA. The enzyme recognizes the overall shape of tRNA. PaTrm5a adopts distinct open conformations before and after the binding of tRNA. Enzyme-substrate interactions in the catalytic domain. The anticodon interactions mostly concentrate on the A36-G37-A38 triplet. Proposed reaction mechanism of Trm5a with modified yeast tRNAPhe, overview; Pyrococcus abyssi [Wang 2017]
- structure of Trm5 active site bound to tRNA and S-adenosyl-L-methionine, induced fit for active-site assembly, detailed overview. E185 is crucial both for general base catalysis and for the conformational change that precedes catalysis; Methanocaldococcus jannaschii [Christian 2010b]
- substrate specificity, mass spectrometric analysis confirms the G36G37-containing tRNAs Leu(GAG), Leu(CAG), Leu(UAG), Pro(GGG), Pro(UGG), Pro(CGG), and His(GUG) as PaTrmD substrates, overview. PaTrmD catalyzes m1G formation in synthetic tRNA substrates. PaTrmD catalyzes m1G at position 37 in the tRNA anticodon loop. Preparation of tRNA substrates by in vitro transcription, product determination by mass spectrometry; Pseudomonas aeruginosa, Pseudomonas aeruginosa UCBPP-PA14 [Jaroensuk 2019]
- substrate-binding modes of PaTrm5a, and recognition of substrate analogues, overview; Pyrococcus abyssi [Wang 2016]
- tRNA recognition by Trm5, detailed overview. The structure of positions 33-37 in the anticodon loop is largely altered from the canonical tRNA structure, and the target G37 is flipped out into the catalytic pocket formed by the D2 and D3 domains. The flipped G37 is recognized in a guanosine-specific manner by the side chains of Arg145 and Asn265, and the N1-atom (the methylation atom) of G37 is located next to the methyl moiety of AdoMet. The adequate interaction between D1 and tRNA enables the catalytic D2-D3 to perform the m1G37 methylation. The m1G37 methylation is achieved by a sensor-effector mechanism in which the affinity of Trm5 for tRNA increases only when the sensor (D1) confirms the completion of the L-shape formation and the catalytically competent effector (D2-D3) is recruited to the tRNA; Methanocaldococcus jannaschii, Pyrococcus abyssi, Pyrococcus abyssi Orsay, Methanocaldococcus jannaschii NBRC 100440, Methanocaldococcus jannaschii DSM 2661, Methanocaldococcus jannaschii ATCC 43067, Methanocaldococcus jannaschii JAL-1, Methanocaldococcus jannaschii JCM 10045 [Goto-Ito 2017]
- the enzyme is specific for methylation of guanine37 in tRNA. No methylation of tRNAArg(UCU) possessing the sequence U36G37; Methanocaldococcus jannaschii [Christian 2004]
- the mutant tRNAMet transcripts (G37) are modified with m1G37 modification by the Mj-Trm5 but as less efficiently as cytoplasmic tRNALeu(CAG) transcripts. In contrast, the modification is not detected in the human wild-type tRNAMet transcripts (A37) in the presence of Mj-Trm5. The human cytoplasmic tRNALeu(CAG) transcripts (G37) are modified by the Mj-Trm5, whereas human cytoplasmic tRNAThr transcripts (A37) are not modified in the presence of Mj-Trm5. Marked decrease in the steady-state levels of mutated tRNAMet; Methanocaldococcus jannaschii, Methanocaldococcus jannaschii NBRC 100440, Methanocaldococcus jannaschii DSM 2661, Methanocaldococcus jannaschii ATCC 43067, Methanocaldococcus jannaschii JAL-1, Methanocaldococcus jannaschii JCM 10045 [Zhou 2018]
- S-adenosyl-L-methionine + 4-demethylwyosine -> S-adenosyl-L-homocysteine + isowyosine (i.e. im-G14, activity of EC 2.1.1.282); Pyrococcus abyssi, Nanoarchaeum equitans, Pyrococcus abyssi Orsay [Urbonavicius 2016]
- S-adenosyl-L-methionine + 7-aminocarboxypropyl-demethylwyosine -> S-adenosyl-L-homocysteine + wyosine (i.e. yW-86, activity of EC 2.1.1.228); Pyrococcus abyssi, Nanoarchaeum equitans [Urbonavicius 2016]
- S-adenosyl-L-methionine + guanine36 in tRNALeu -> S-adenosyl-L-homocysteine + N1-methylguanine36 in tRNALeu (G36-substituted tRNA substrate Escherichia coli tRNALeu, Trm5 shows a lack of discrimination between the two sequences of G36 and G37); Methanocaldococcus jannaschii [Sakaguchi 2012]
- S-adenosyl-L-methionine + guanine36 in tRNALeu -> S-adenosyl-L-homocysteine + N1-methylguanine36 in tRNALeu (G36-substituted tRNA substrate Escherichia coli tRNALeu, TrmD shows a 90fold reduced catalytic efficiency, discrimination between the two sequences of G36 and G37); Escherichia coli [Sakaguchi 2012]
- S-adenosyl-L-methionine + guanine37 in Aquifex aeolicus tRNAArg(ACG) -> S-adenosyl-L-homocysteine + N1-methylguanine37 in Aquifex aeolicus tRNAArg(ACG); Aquifex aeolicus [Takeda 2006]
- S-adenosyl-L-methionine + guanine37 in Aquifex aeolicus tRNAArg(CCG) -> S-adenosyl-L-homocysteine + N1-methylguanine37 in Aquifex aeolicus tRNAArg(CCG); Aquifex aeolicus [Takeda 2006]
- S-adenosyl-L-methionine + guanine37 in Aquifex aeolicus tRNAGln(UUG) -> S-adenosyl-L-homocysteine + N1-methylguanine37 in Aquifex aeolicus tRNAGln(UUG); Aquifex aeolicus [Takeda 2006]
- S-adenosyl-L-methionine + guanine37 in Aquifex aeolicus tRNAHis(GUG) -> S-adenosyl-L-homocysteine + N1-methylguanine37 in Aquifex aeolicus tRNAHis(GUG); Aquifex aeolicus [Takeda 2006]
- S-adenosyl-L-methionine + guanine37 in Aquifex aeolicus tRNALeu(CAG) -> S-adenosyl-L-homocysteine + N1-methylguanine37 in Aquifex aeolicus tRNALeu(CAG); Aquifex aeolicus [Takeda 2006]
- S-adenosyl-L-methionine + guanine37 in Aquifex aeolicus tRNAPro(GGG) -> S-adenosyl-L-homocysteine + N1-methylguanine37 in Aquifex aeolicus tRNAPro(GGG); Aquifex aeolicus [Takeda 2006]
- S-adenosyl-L-methionine + guanine37 in elongator tRNA -> S-adenosyl-L-homocysteine + N1-methylguanine37 in elongator tRNA; Thermoplasma acidophilum [Kawamura 2014]
- S-adenosyl-L-methionine + guanine37 in Escherichia coli tRNA1Leu -> S-adenosyl-L-homocysteine + N1-methylguanine37 in Escherichia coli tRNA1Leu; Escherichia coli, Homo sapiens [Brule 2004]
- S-adenosyl-L-methionine + guanine37 in Escherichia coli tRNAPro -> S-adenosyl-L-homocysteine + N1-methylguanine37 in Escherichia coli tRNAPro; Escherichia coli [Christian 2007]
- S-adenosyl-L-methionine + guanine37 in Haloferax volcanii tRNACys(GCA) -> S-adenosyl-L-homocysteine + N1-methylguanine37 in Haloferax volcanii tRNACys(GCA); Aquifex aeolicus [Takeda 2006]
- S-adenosyl-L-methionine + guanine37 in Haloferax volcanii tRNALeu(CAA) -> S-adenosyl-L-homocysteine + N1-methylguanine37 in Haloferax volcanii tRNALeu(CAA); Aquifex aeolicus [Takeda 2006]
- S-adenosyl-L-methionine + guanine37 in Haloferax volcanii tRNATrp(CCA) -> S-adenosyl-L-homocysteine + N1-methylguanine37 in Haloferax volcanii tRNATrp(CCA); Aquifex aeolicus [Takeda 2006]
- S-adenosyl-L-methionine + guanine37 in Haloferax volcanii tRNATyr(GUA) -> S-adenosyl-L-homocysteine + N1-methylguanine37 in Haloferax volcanii tRNATyr(GUA); Aquifex aeolicus [Takeda 2006]
- S-adenosyl-L-methionine + guanine37 in human mitochondrial tRNAPro -> S-adenosyl-L-homocysteine + N1-methylguanine37 in human mitochondrial tRNAPro; Escherichia coli, Homo sapiens [Brule 2004]
- S-adenosyl-L-methionine + guanine37 in human mitochondrial tRNAPro possessing an A36G37 sequence -> S-adenosyl-L-homocysteine + N1-methylguanine37 in human mitochondrial tRNAPro possessing an A36G37 sequence; Homo sapiens [Brule 2004]
- S-adenosyl-L-methionine + guanine37 in in Escherichia coli tRNALeu(CAG) -> S-adenosyl-L-homocysteine + N1-methylguanine37 in in Escherichia coli tRNALeu(CAG); Aquifex aeolicus [Takeda 2006]
- S-adenosyl-L-methionine + guanine37 in Methanocaldococcus jannaschii tRNA(Cys) -> S-adenosyl-L-homocysteine + N1-methylguanine37 in Methanocaldococcus jannaschii tRNA(Cys); Methanocaldococcus jannaschii [Goto-Ito 2008]
- S-adenosyl-L-methionine + guanine37 in Methanocaldococcus jannaschii tRNAArg(UCG) -> S-adenosyl-L-homocysteine + N1-methylguanine37 in Methanocaldococcus jannaschii tRNAArg(UCG) (possessing the sequence G36G37); Methanocaldococcus jannaschii [Christian 2004]
- S-adenosyl-L-methionine + guanine37 in Methanocaldococcus jannaschii tRNACys -> S-adenosyl-L-homocysteine + N1-methylguanine37 in Methanocaldococcus jannaschii tRNACys; Methanocaldococcus jannaschii [Christian 2006]
- S-adenosyl-L-methionine + guanine37 in Methanocaldococcus jannaschii tRNACys(GCA) -> S-adenosyl-L-homocysteine + N1-methylguanine37 in Methanocaldococcus jannaschii tRNACys(GCA) (possessing the sequence A36G37. The enzyme is inactive with mutant forms of Methanocaldococcus jannaschii tRNACys(GCA) containing A37, C37, or U37); Methanocaldococcus jannaschii [Christian 2004]
- S-adenosyl-L-methionine + guanine37 in Methanocaldococcus jannaschii tRNAGlu(UUC) -> S-adenosyl-L-homocysteine + N1-methylguanine37 in Methanocaldococcus jannaschii tRNAGlu(UUC) (possessing the sequence C36G37); Methanocaldococcus jannaschii [Christian 2004]
- S-adenosyl-L-methionine + guanine37 in Methanocaldococcus jannaschii tRNALeu(UCG) -> S-adenosyl-L-homocysteine + N1-methylguanine37 in Methanocaldococcus jannaschii tRNALeu(UCG) (possessing the sequence G36G37); Methanocaldococcus jannaschii [Christian 2004]
- S-adenosyl-L-methionine + guanine37 in Methanocaldococcus jannaschii tRNAPro -> S-adenosyl-L-homocysteine + N1-methylguanine37 in Methanocaldococcus jannaschii tRNAPro; Escherichia coli, Methanocaldococcus jannaschii [Christian 2007]
- S-adenosyl-L-methionine + guanine37 in Methanocaldococcus jannaschii tRNAPro(GGG) -> S-adenosyl-L-homocysteine + N1-methylguanine37 in Methanocaldococcus jannaschii tRNAPro(GGG) (possessing the sequence G36G37); Methanocaldococcus jannaschii [Christian 2004]
- S-adenosyl-L-methionine + guanine37 in Methanocaldococcus jannaschii tRNAPro(UGG) -> S-adenosyl-L-homocysteine + N1-methylguanine37 in Methanocaldococcus jannaschii tRNAPro(UGG) (possessing the sequence G36G37); Methanocaldococcus jannaschii [Christian 2004]
- S-adenosyl-L-methionine + guanine37 in tRNA -> S-adenosyl-L-homocysteine + N1-methylguanine37 in tRNA; Haemophilus influenzae, Thermotoga maritima, Haemophilus influenzae DSM 11121 [Ito 2015]
- S-adenosyl-L-methionine + guanine37 in tRNA -> S-adenosyl-L-homocysteine + N1-methylguanine37 in tRNA (Trm5 recognizes N1 and O6 of G37, but the exocyclic 2-amino group of G37 is dispensable for Trm5. Trm5 does not require G36); Methanocaldococcus jannaschii [Sakaguchi 2012]
- S-adenosyl-L-methionine + guanine37 in tRNA -> S-adenosyl-L-homocysteine + N1-methylguanine37 in tRNA (TrmD recognizes N1 and O6 of G37 and the exocyclic 2-amino group of G37 is important for TrmD, also TrmD requires G36 for synthesis of m1G37); Escherichia coli [Sakaguchi 2012]
- S-adenosyl-L-methionine + guanine37 in tRNA -> S-adenosyl-L-homocysteine + N1-methylguanine37 in tRNA (methylates the N1 position of guanosine 37 (G37) in selected tRNA transcripts); Escherichia coli, Homo sapiens [Brule 2004]

References:
[Brule 2004] Brule, H.; Elliott, M.; Redlak, M.; Zehner, Z.E.; Holmes, W.M. Isolation and characterization of the human tRNA-(N1G37) methyltransferase (TRM5) and comparison to the Escherichia coli TrmD protein (2004), Biochemistry, 43, 9243-9255.
[Ahn 2003] Ahn, H.J.; Kim, H.W.; Yoon, H.J.; Lee, B.I.; Suh, S.W.; Yang, J.K. Crystal structure of tRNA(m1G37)methyltransferase: insights into tRNA recognition (2003), EMBO J., 22, 2593-2603.
[O'Dwyer 2004] O'Dwyer, K.; Watts, J.M.; Biswas, S.; Ambrad, J.; Barber, M.; Brule, H.; Petit, C.; Holmes, D.J.; Zalacain, M.; Holmes, W.M. Characterization of Streptococcus pneumoniae TrmD, a tRNA methyltransferase essential for growth (2004), J. Bacteriol., 186, 2346-2354.
[Christian 2004] Christian, T.; Evilia, C.; Williams, S.; Hou, Y.M. Distinct origins of tRNA(m1G37) methyltransferase (2004), J. Mol. Biol., 339, 707-719.
[Takeda 2006] Takeda, H.; Toyooka, T.; Ikeuchi, Y.; Yokobori, S.; Okadome, K.; Takano, F.; Oshima, T.; Suzuki, T.; Endo, Y.; Hori, H. The substrate specificity of tRNA (m1G37) methyltransferase (TrmD) from Aquifex aeolicus (2006), Genes Cells, 11, 1353-1365.
[Lee 2007] Lee, C.; Kramer, G.; Graham, D.E.; Appling, D.R. Yeast mitochondrial initiator tRNA is methylated at guanosine 37 by the Trm5-encoded tRNA (guanine-N1-)-methyltransferase (2007), J. Biol. Chem., 282, 27744-27753.
[Goto-Ito 2008] Goto-Ito, S.; Ito, T.; Ishii, R.; Muto, Y.; Bessho, Y.; Yokoyama, S. Crystal structure of archaeal tRNA(m(1)G37)methyltransferase aTrm5 (2008), Proteins, 72, 1274-1289.
[Kim 2002] Kim, H.W.; Ahn, H.J., Yoon, H.J.; Kim, H.W., Baek, S.H.; Suh, S.W. Crystallization and preliminary X-ray crystallographic analysis of tRNA(m1G37)methyltransferase from Haemophilus influenzae (2002), Acta Crystallogr. Sect. D, 59, 183-184.
[Christian 2006] Christian, T.; Evilia, C.; Hou, Y.M. Catalysis by the second class of tRNA(m1G37) methyl transferase requires a conserved proline (2006), Biochemistry, 45, 7463-7473.
[Toyooka 2008] Toyooka, T.; Awai, T.; Kanai, T.; Imanaka, T.; Hori, H. Stabilization of tRNA (mG37) methyltransferase [TrmD] from Aquifex aeolicus by an intersubunit disulfide bond formation (2008), Genes Cells, 13, 807-816.
[Elkins 2003] Elkins, P.A.; Watts, J.M.; Zalacain, M.; van Thiel, A.; Vitazka, P.R.; Redlak, M.; Andraos-Selim, C.; Rastinejad, F.; Holmes, W.M. Insights into catalysis by a knotted TrmD tRNA methyltransferase (2003), J. Mol. Biol., 333, 931-949.
[Christian 2007] Christian, T.; Hou, Y.M. Distinct determinants of tRNA recognition by the TrmD and Trm5 methyl transferases (2007), J. Mol. Biol., 373, 623-632.
[Liu 2003] Liu, J.; Wang, W.; Shin, D.H.; Yokota, H.; Kim, R., Kim, S.H. Crystal structure of tRNA (m1G37) methyltransferase from Aquifex aeolicus at 2.6 A resolution: a novel methyltransferase fold (2003), Proteins, 53, 326-328.
[Christian 2010a] Christian, T.; Lahoud, G.; Liu, C.; Hou, Y.M. Control of catalytic cycle by a pair of analogous tRNA modification enzymes (2010), J. Mol. Biol., 400, 204-217.
[Christian 2010b] Christian, T.; Lahoud, G.; Liu, C.; Hoffmann, K.; Perona, J.J.; Hou, Y.M. Mechanism of N-methylation by the tRNA m1G37 methyltransferase Trm5 (2010), RNA, 16, 2484-2492.
[Lahoud 2011] Lahoud, G.; Goto-Ito, S.; Yoshida, K.; Ito, T.; Yokoyama, S.; Hou, Y.M. Differentiating analogous tRNA methyltransferases by fragments of the methyl donor (2011), RNA, 17, 1236-1246.
[Sakaguchi 2012] Sakaguchi, R.; Giessing, A.; Dai, Q.; Lahoud, G.; Liutkeviciute, Z.; Klimasauskas, S.; Piccirilli, J.; Kirpekar, F.; Hou, Y.M. Recognition of guanosine by dissimilar tRNA methyltransferases (2012), RNA, 18, 1687-1701.
[Kawamura 2014] Kawamura, T.; Anraku, R.; Hasegawa, T.; Tomikawa, C.; Hori, H. Transfer RNA methyltransferases from Thermoplasma acidophilum, a thermoacidophilic archaeon (2014), Int. J. Mol. Sci., 16, 91-113.
[Powell 2015] Powell, C.A.; Kopajtich, R.; DSouza, A.R.; Rorbach, J.; Kremer, L.S.; Husain, R.A.; Dallabona, C.; Donnini, C.; Alston, C.L.; Griffin, H.; Pyle, A.; Chinnery, P.F.; Strom, T.M.; Meitinger, T.; Rodenburg, R.J.; Schottmann, G.; Schuelke, M.; Romain, N.; Haller, R.G.; Ferrero, I.; Haack, T.B.; Taylor, R.W.; Pr, P.r.o. TRMT5 mutations cause a defect in post-transcriptional modification of mitochondrial tRNA associated with multiple respiratory-chain deficiencies (2015), Am. J. Hum. Genet., 97, 319-328.
[Sakaguchi 2014] Sakaguchi, R.; Lahoud, G.; Christian, T.; Gamper, H.; Hou, Y.M. A divalent metal ion-dependent N1-methyl transfer to G37-tRNA (2014), Chem. Biol., 21, 1351-1360.
[Masuda 2013] Masuda, I.; Sakaguchi, R.; Liu, C.; Gamper, H.; Hou, Y.M. The temperature sensitivity of a mutation in the essential tRNA modification enzyme tRNA methyltransferase D (TrmD) (2013), J. Biol. Chem., 288, 28987-28996.
[Ito 2015] Ito, T.; Masuda, I.; Yoshida, K.; Goto-Ito, S.; Sekine, S.; Suh, S.W.; Hou, Y.M.; Yokoyama, S. Structural basis for methyl-donor-dependent and sequence-specific binding to tRNA substrates by knotted methyltransferase TrmD (2015), Proc. Natl. Acad. Sci. USA, 112, E4197-E4205.
[Christian 2013] Christian, T.; Gamper, H.; Hou, Y.M. Conservation of structure and mechanism by Trm5 enzymes (2013), RNA, 19, 1192-1199.
[Paris 2013] Paris, Z.; Horakova, E.; Rubio, M.A.; Sample, P.; Fleming, I.M.; Armocida, S.; Lukes, J.; Alfonzo, J.D. The T. brucei TRM5 methyltransferase plays an essential role in mitochondrial protein synthesis and function (2013), RNA, 19, 649-658.
[Zhong 2019a] Zhong, W.; Koay, A.; Ngo, A.; Li, Y.; Nah, Q.; Wong, Y.H.; Chionh, Y.H.; Ng, H.Q.; Koh-Stenta, X.; Poulsen, A.; Foo, K.; McBee, M.; Choong, M.L.; El Sahili, A.; Kang, C.; Matter, A.; Lescar, J.; Hill, J.; Dedon, P. Targeting the bacterial epitranscriptome for antibiotic development discovery of novel tRNA-(N1G37) methyltransferase (TrmD) inhibitors (2019), ACS Infect. Dis., 5, 326-335 .
[Wu 2017] Wu, J.; Jia, Q.; Wu, S.; Zeng, H.; Sun, Y.; Wang, C.; Ge, R.; Xie, W. The crystal structure of the Pyrococcus abyssi mono-functional methyltransferase PaTrm5b (2017), Biochem. Biophys. Res. Commun., 493, 240-245 .
[Li 2019a] Li, Y.; Zhong, W.; Koay, A.Z.; Ng, H.Q.; Nah, Q.; Wong, Y.H.; Hill, J.; Lescar, J.; Dedon, P.C.; Kang, C. Backbone resonance assignment for the full length tRNA-(N1G37) methyltransferase of Pseudomonas aeruginosa (2019), Biomol. NMR Assign., 13, 327-332 .
[Li 2019b] Li, Y.; Zhong, W.; Koay, A.Z.; Ng, H.Q.; Koh-Stenta, X.; Nah, Q.; Lim, S.H.; Larsson, A.; Lescar, J.; Hill, J.; Dedon, P.C.; Kang, C. Backbone resonance assignment for the N-terminal region of bacterial tRNA-(N1G37) methyltransferase (2019), Biomol. NMR Assign., 13, 49-53 .
[Goto-Ito 2017] Goto-Ito, S.; Ito, T.; Yokoyama, S. Trm5 and TrmD two enzymes from distinct origins catalyze the identical tRNA modification, m1G37 (2017), Biomolecules, 7, 32 .
[Hori 2017] Hori, H. Transfer RNA methyltransferases with a SpoU-TrmD (SPOUT) fold and their modified nucleosides in tRNA (2017), Biomolecules, 7, E23 .
[Hou 2017] Hou, Y.; Matsubara, R.; Takase, R.; Masuda, I.; Sulkowska, J. TrmD A methyl transferase for tRNA methylation with m1G37 (2017), Enzymes, 41, 89-115 .
[Hou 2019] Hou, Y.; Masuda, I.; Gamper, H. Codon-specific translation by m1G37 methylation of tRNA (2019), Front. Genet., 10, 713 .
[Zhou 2018] Zhou, M.; Xue, L.; Chen, Y.; Li, H.; He, Q.; Wang, B.; Meng, F.; Wang, M.; Guan, M.X. A hypertension-associated mitochondrial DNA mutation introduces an m1G37 modification into tRNAMet, altering its structure and function (2018), J. Biol. Chem., 293, 1425-1438 .
[Whitehouse 2019] Whitehouse, A.J.; Thomas, S.E.; Brown, K.P.; Fanourakis, A.; Chan, D.S.; Libardo, M.D.J.; Mendes, V.; Boshoff, H.I.M.; Floto, R.A.; Abell, C.; Blundell, T.L.; Coyne, A.G. Development of inhibitors against Mycobacterium abscessus tRNA (m1G37) methyltransferase (TrmD) using fragment-based approaches (2019), J. Med. Chem., 62, 7210-7232 .
[Zhong 2019b] Zhong, W.; Pasunooti, K.K.; Balamkundu, S.; Wong, Y.H.; Nah, Q.; Gadi, V.; Gnanakalai, S.; Chionh, Y.H.; McBee, M.E.; Gopal, P.; Lim, S.H.; Olivier, N.; Buurman, E.T.; Dick, T.; Liu, C.F.; Lescar, J.; Dedon, P.C. Thienopyrimidinone derivatives that inhibit bacterial tRNA (guanine37-N1)-methyltransferase (TrmD) by restructuring the active site with a tyrosine-flipping mechanism (2019), J. Med. Chem., 62, 7788-7805 .
[Hou 2015] Hou, Y.M.; Masuda, I. Kinetic analysis of tRNA methyltransferases (2015), Methods Enzymol., 560, 91-116 .
[Christian 2016] Christian, T.; Sakaguchi, R.; Perlinska, A.; Lahoud, G.; Ito, T.; Taylor, E.; Yokoyama, S.; Sulkowska, J.; Hou, Y. Methyl transfer by substrate signaling from a knotted protein fold (2016), Nat. Struct. Mol. Biol., 23, 941-948 .
[Jin 2019] Jin, X.; Lv, Z.; Gao, J.; Zhang, R.; Zheng, T.; Yin, P.; Li, D.; Peng, L.; Cao, X.; Qin, Y.; Persson, S.; Zheng, B.; Chen, P. AtTrm5a catalyses 1-methylguanosine and 1-methylinosine formation on tRNAs and is important for vegetative and reproductive growth in Arabidopsis thaliana (2019), Nucleic Acids Res., 47, 883-898 .
[Urbonavicius 2016] Urbonavicius, J.; Rutkiene, R.; Lopato, A.; Tauraite, D.; Stankeviciute, J.; Aucynaite, A.; Kaliniene, L.; van Tilbeurgh, H.; Meskys, R. Evolution of tRNAPhe imG2 methyltransferases involved in the biosynthesis of wyosine derivatives in Archaea (2016), RNA, 22, 1871-1883 .
[Jaroensuk 2019] Jaroensuk, J.; Wong, Y.H.; Zhong, W.; Liew, C.W.; Maenpuen, S.; Sahili, A.E.; Atichartpongkul, S.; Chionh, Y.H.; Nah, Q.; Thongdee, N.; McBee, M.E.; Prestwich, E.G.; DeMott, M.S.; Chaiyen, P.; Mongkolsuk, S.; Dedon, P.C.; Lescar, J.; Fuangthong, M. Crystal structure and catalytic mechanism of the essential m1G37 tRNA methyltransferase TrmD from Pseudomonas aeruginosa (2019), RNA, 25, 1481-1496 .
[Wang 2017] Wang, C.; Jia, Q.; Zeng, J.; Chen, R.; Xie, W. Structural insight into the methyltransfer mechanism of the bifunctional Trm5 (2017), Sci. Adv., 3, e1700195 .
[Wang 2016] Wang, C.; Jia, Q.; Chen, R.; Wei, Y.; Li, J.; Ma, J.; Xie, W. Crystal structures of the bifunctional tRNA methyltransferase Trm5a (2016), Sci. Rep., 6, 33553 .